SynGO synapse annotation of Plat
Organism: Mus musculus
Type: Gene Ontology causal activity model
Rationale: tPA is involved via activation of plasmin (Fig. 4B) to convert proBDNF into the mature mBDNF. tPA-/- mice are deficient for L-LTP, which can be rescued by either application of tPA itself (Fig. 4A) or mBDNF (Fig. 1E). proBDNF is not able to rescue this phenotype (Fig. 2B) but needs the protease plasmin (Fig. 4B).. Experimental description: "To study the relationship between tPA and BDNF, we used tPA homozygous (tPA-/-) mutant mice.". p488
Gene products: Plat

Annotated activities:
1. activity of Plat [PMID 15486301]
   part of: trans-synaptic signaling by BDNF, modulating synaptic transmission (occurs in Schaffer collateral - CA1 synapse) [PMID 15486301]

2. activity of Plat [PMID 15486301]
   part of: trans-synaptic signaling by BDNF, modulating synaptic transmission (occurs in glutamatergic synapse (part of hippocampal formation)) [PMID 15486301]